Geranylhydroquinone <=> Dihydroshikonofuran
KEGG reaction R09045

Equation
Geranylhydroquinone <=> Dihydroshikonofuran

Compounds
* Geranylhydroquinone (C10793, C16H22O2)
* Dihydroshikonofuran (C18135, C16H20O3)

Substrate-product pairs
* Geranylhydroquinone / Dihydroshikonofuran (RC02406)

Pathways
* Ubiquinone and other terpenoid-quinone biosynthesis (map00130)
